Model of protein lipoylation in yeast
Lipoic Acid Synthesis and Attachment in Yeast Mitochondria. Melissa S. Schonauer, et al. J Biol Chem. 2009 Aug 28;284(35):23234-23242. PMC2749097, FIGURE 6

Model of protein lipoylation in yeast. The mitochondrial FAS II pathway produces octanoic acid, the precursor for lipoic acid synthesis. Lip2, Lip3, Lip5, Gcv3, and Lpd1 may function in a lipoylation complex. We previously reported that FAS II and tRNA processing intersect (), and we hypothesize that this intersection exists as a point of regulation for mitochondrial gene expression. A product of FAS II is required for assembly or activity of mitochondrial RNase P, which processes the 5′ leader sequences of tRNAs. Because RNase P activity is required for the maturation of its own mitochondrially encoded RNA subunit, a positive feedback loop exists for RNase P maturation and activity in response to the FAS II pathway. Pyruvate dehydrogenase, which requires lipoic acid for its function, produces acetyl-CoA, which is fed into the FAS II pathway. The dashed arrows represent the requirement of lipoic acid for PDH, α-KDH, and GC enzymatic activity. The dotted arrow represents the requirement of a product of the FAS II pathway for RNase P activity or assembly.

Text mining of the figure suggests these Homo sapiens genes: PDHX, DLD, PDHB, FAS, ANXA2, DLAT, PDHA2, PDHA1
